Reaction: NADH + NSDHL <-> Enzyme-NADH complex (SABIO-RK)

Homo sapiens: sterol-4alpha-carboxylate 3-dehydrogenase (decarboxylating) (EC 1.1.1.170), NSDHL (Q15738). Source: Crystal structures of human NSDHL and development of its novel inhibitor with the potential to suppress EGFR activity (PMID 32140747).
  NADH + NSDHL => Enzyme-NADH complex; inhibited by 2-[(5Z)-5-[(3-Bromophenyl)methylidene]-4-oxo-2-sulfanylidene-1,3-thiazolidin-3-yl]-3-methylbutanoic acid
  NSDHL + NADH => Enzyme-NADH complex; inhibited by (5Z)-3-Benzyl-5-[(2,4-dihydroxyphenyl)methylidene]-2-sulfanylidene-1,3-thiazolidin-4-one
  NADH + NSDHL => Enzyme-NADH complex; inhibited by 2-[(5Z)-5-[[5-[(2-Chlorophenyl)methyl]-2-hydroxyphenyl]methylidene]-4-oxo-2-sulfanylidene-1,3-thiazolidin-3-yl]acetic acid
  NSDHL + NADH => Enzyme-NADH complex; inhibited by (Z)-4-(((3-((3-(Carboxymethyl)-4-oxo-2-thioxothiazolidin-5-ylidene)methyl)-4'-fluoro-[1,1'-biphenyl]-4-yl)oxy)methyl)benzoic acid
  NADH + NSDHL => Enzyme-NADH complex; inhibited by 2-[(5Z)-5-[[5-Bromo-2-[(4-bromophenyl)methoxy]phenyl]methylidene]-4-oxo-2-sulfanylidene-1,3-thiazolidin-3-yl]acetic acid
  NSDHL + NADH => Enzyme-NADH complex; inhibited by 2-[(5Z)-5-[[5-Bromo-2-[(2-methylphenyl)methoxy]phenyl]methylidene]-4-oxo-2-sulfanylidene-1,3-thiazolidin-3-yl]acetic acid
  NSDHL + NADH => Enzyme-NADH complex; inhibited by 2-[(5Z)-5-[[2-[(2-Bromophenyl)methoxy]-4-hydroxyphenyl]methylidene]-4-oxo-2-sulfanylidene-1,3-thiazolidin-3-yl]acetic acid
  NSDHL + NADH => Enzyme-NADH complex; inhibited by 2-[(5Z)-5-[(2-Methoxy-6-phenylmethoxyphenyl)methylidene]-4-oxo-2-sulfanylidene-1,3-thiazolidin-3-yl]acetic acid
  NADH + NSDHL => Enzyme-NADH complex; inhibited by 2-[(5Z)-5-[[5-Bromo-2-(2,4-dibromophenoxy)phenyl]methylidene]-4-oxo-2-sulfanylidene-1,3-thiazolidin-3-yl]acetic acid
  NADH + NSDHL => Enzyme-NADH complex; inhibited by 2-[(5Z)-5-[[4-Bromo-2-(2-bromophenoxy)phenyl]methylidene]-4-oxo-2-sulfanylidene-1,3-thiazolidin-3-yl]acetic acid
  NSDHL + NADH => Enzyme-NADH complex; inhibited by 2-[(5Z)-5-[[3-(3-Chlorophenyl)-1-(4-fluorophenyl)pyrazol-4-yl]methylidene]-4-oxo-2-sulfanylidene-1,3-thiazolidin-3-yl]acetic acid
  NADH + NSDHL => Enzyme-NADH complex; inhibited by 2-[(5Z)-4-Oxo-2-sulfanylidene-5-[[5-[4-(trifluoromethoxy)phenyl]furan-2-yl]methylidene]-1,3-thiazolidin-3-yl]acetic acid
  NSDHL + NADH => Enzyme-NADH complex